Pathway figure: To reveal potential pathways involved in pancreatic cancer survival, the Ingenuity Pathway Analysis (IPA) was used for upstream regulator analysis
Paper: Proteins associated with pancreatic cancer survival in patients with resectable pancreatic ductal adenocarcinoma. Ru Chen, et al. Lab Invest. 2015 Jan;95(1):43-55. PMC4281293, F2
Automatic matches of the figure's words to Homo sapiens gene names (unchecked): CBFB, CBR3, HEBP1, IGHM, VEGFA, SLC25A5, MFAP4, SET, MDH2, PCBP1, PPP2CA, SOD3, S100A6, PROA

Caption: To reveal potential pathways involved in pancreatic cancer survival, the Ingenuity Pathway Analysis (IPA) was used for upstream regulator analysis. The top three upstream regulators for the STS associated proteins were MYC, insulin-like growth factor 1 receptor (IGF1R) and TP53 (). MYC is a transcription factor that controls expression of numerous genes that govern cell proliferation, cell growth, cell differentiation and apoptosis. In our previous tissue proteomics studies, c-MYC was identified as a significant regulator implicating in pancreatic cancer, chronic pancreatitis, as well as precancerous PanIN3, , . In the current study, 25 STS associated proteins were regulated by MYC. IGF1R plays a crucial role in tumor transformation by regulating cell growth and survival. Eleven STS associated proteins were downstream of IFG1R pathways, five of which were also regulated by MYC. Tumor suppressor gene p53 is frequently mutated or deleted in pancreatic cancer. The protein product of p53 gene plays a pivotal role monitoring cellular repair and apoptosis in response to genetic damage or metabolite disorder. Twenty-four STS associated proteins were regulated by p53 protein. In connection with the other two upstream regulators MYC and IGF1R, the top three upstream regulators and their downstream targets (48 STS associated proteins) formed a cross-talk network involving two essential traits of cancer cells: proliferation and apoptosis. The top three upstream regulators for VLTS associated proteins were vascular endothelial growth factor A (VEGFA), apolipoprotein E (APOE) and TGF-β1, regulating 10, 9, and 24 VLTS associated proteins respectively (). These three upstream regulators linked 35 VLTS associated proteins in a network that regulated angiogenesis (VEGFA), cholesterol regulation (APOE) and proliferation, differentiation, survival and apoptosis (TGF-β1). While the information revealed by IPA is informative and consistent with our understanding of pancreatic tumorigenesis, much work is needed to experimentally investigate these molecular events that can potentially influence pancreatic cancer survival.
